Equation: sn-glycero-3-phospho-(1'-rac-glycerol) + H2O = sn-glycerol 3-phosphate + glycerol + H(+)
Left side:
- sn-glycero-3-phospho-(1'-rac-glycerol) [sn-glycero-3-phosphoglycerol(1−)]: CHEBI:84515; formula C6H14O8P, charge -1; SMILES O=P([O-])(OCC(O)CO)OC[C@H](O)CO
- H2O [water]: CHEBI:15377; formula H2O, charge 0; SMILES O
Right side:
- sn-glycerol 3-phosphate [sn-glycerol 3-phosphate(2−)]: CHEBI:57597; formula C3H7O6P, charge -2; SMILES O=P([O-])([O-])OC[C@H](O)CO
- glycerol: CHEBI:17754; formula C3H8O3, charge 0; SMILES OCC(O)CO
- H(+) [hydron]: CHEBI:15378; formula H, charge 1; SMILES [H+]
Reaction SMILES (left to right): O=P([O-])(OCC(O)CO)OC[C@H](O)CO.[H]O[H]>>O=P([O-])([O-])OC[C@H](O)CO.OCC(O)CO.[H+]
Status: approved, chemically balanced.
Specific form of: a sn-glycero-3-phosphodiester + H2O = an alcohol + sn-glycerol 3-phosphate + H(+) (RHEA:12969)

Literature: PMID:6304089, PMID:18083802, PMID:2829735

Enzyme classification: EC 3.1.4.46, glycerophosphodiester phosphodiesterase
Gene Ontology function: GO:0008889 glycerophosphodiester phosphodiesterase activity
Cross-references: EcoCyc RXN-14073; MetaCyc RXN-14073
Rhea entry RHEA:29907.
